HYPOCALCEMIA, AUTOSOMAL DOMINANT 1
Organism: Homo sapiens
Source: DisGeNet, disease

Members (2):
CASR, GNA11